MNXR97227: Dehydrodolichol diphosphate saturase

Reaction: 2 NADH + Dehydrodolichol diphosphate = Dolichyl diphosphate + 2 NAD(+)
Not balanced or not checked.
Compounds:
- NADH (MNXM10; chebi:57945), C21H27N7O14P2, charge -2, SMILES NC(=O)C1=CN([C@@H]2O[C@H](COP(=O)([O-])OP(=O)([O-])OC[C@H]3O[C@@H](N4C=NC5=C4N=CN=C5N)[C@H](O)[C@@H]3O)[C@@H](O)[C@H]2O)C=CC1
- Dehydrodolichol diphosphate (MNXM148196; biggM:dedoldp)
- Dolichyl diphosphate (MNXM726934; biggM:doldp)
- NAD(+) (MNXM8; chebi:57540), C21H26N7O14P2, charge -1, SMILES NC(=O)C1=CC=C[N+]([C@@H]2O[C@H](COP(=O)([O-])OP(=O)([O-])OC[C@H]3O[C@@H](N4C=NC5=C4N=CN=C5N)[C@H](O)[C@@H]3O)[C@@H](O)[C@H]2O)=C1

The same reaction in each source database:
- BiGG DEDOLDPSAT (Dehydrodolichol diphosphate saturase): 2 Nicotinamide adenine dinucleotide + Dolichyl diphosphate = 2 Nicotinamide adenine dinucleotide - reduced + Dehydrodolichol diphosphate
